Bazzani2012 - Genome scale networks of P.falciparum and human hepatocyte (BioModels MODEL1206070000) (part 2 of 9)

Organism: Homo sapiens; Plasmodium falciparum
Publication: PMID 22937810
Annotated as: GO:0040008

Bazzani2012 - Genome scale networks of P.falciparum and human hepatocyte
This model is described in the article:
Network-based assessment of the selectivity of metabolic drug targets in Plasmodium falciparum with respect to human liver metabolism.
Bazzani S, Hoppe A, Holzhütter HG.
BMC Syst Biol. 2012 Aug 31;6(1):118. PMID: 2937810
Abstract:
ABSTRACT:
BACKGROUND: The search for new drug targets for antibiotics against Plasmodium falciparum, a major cause of human deaths, is a pressing scientific issue, as multiple resistance strains spread rapidly. Metabolic network-based analyses may help to identify those parasite's essential enzymes whose homologous counterparts in the human host cells are either absent, non-essential or relatively less essential. RESULTS:
Using the well-curated metabolic networks PlasmoNet of the parasite Plasmodium falciparum and HepatoNet1 of the human hepatocyte, the selectivity of 48 experimental antimalarial drug targets was analyzed. Applying in silico gene deletions, 24 of these drug targets were found to be perfectly selective, in that they were essential for the parasite but non-essential for the human cell. The selectivity of a subset of enzymes, that were essential in both models, was evaluated with the reduced fitness concept. It was, then, possible to quantify the reduction in functional fitness of the two networks under the progressive inhibition of the same enzymatic activity. Overall, this in silico analysis provided a selectivity ranking that was in line with numerous in vivo and in vitro observations. CONCLUSIONS:
Genome-scale models can be useful to depict and quantify the effects of enzymatic inhibitions on the impaired production of biomass components. From the perspective of a host-pathogen metabolic interaction, an estimation of the drug targets-induced consequences can be beneficial for the development of a selective anti-parasitic drug.

- Thiamin [apicoplast]: symbol C00378_a
- Dolichol: symbol C00381_a; in apicoplast
- Xanthine [cytosol_host]: symbol C00385_out; fixed
- Xanthine [cytosol]: symbol C00385_c
- Guanosine [cytosol_host]: symbol C00387_out; fixed
- Guanosine [cytosol]: symbol C00387_c
- Ubiquinol [cytosol]: symbol C00390_c
- Ubiquinol [mitochondrion]: symbol C00390_m
- Ubiquinone [cytosol]: symbol C00399_c
- Ubiquinone [mitochondrion]: symbol C00399_m
- Polypeptide [cytosol]: symbol C00403_c
- Polypeptide [apicoplast]: symbol C00403_a
- L-Isoleucine [cytosol_host]: symbol C00407_out; fixed
- L-Isoleucine [cytosol]: symbol C00407_c
- L-Isoleucine [mitochondrion]: symbol C00407_m
- L-Isoleucine [food_vacuole]: symbol C00407_v
- L-Isoleucine [apicoplast]: symbol C00407_a
- Stearoyl-CoA [cytosol]: symbol C00412_c
- Stearoyl-CoA [endoplasmic_reticulum]: symbol C00412_er
- Stearoyl-CoA [apicoplast]: symbol C00412_a
- Dihydrofolate: symbol C00415_c; in cytosol
- Phosphatidate [cytosol]: symbol C00416_c
- Phosphatidate [apicoplast]: symbol C00416_a
- cis-Aconitate: symbol C00417_m; in mitochondrion
- Triacylglycerol: symbol C00422_c; in cytosol
- 5-Aminolevulinate [cytosol]: symbol C00430_c
- 5-Aminolevulinate [mitochondrion]: symbol C00430_m
- 5-Aminolevulinate [apicoplast]: symbol C00430_a
- Oxidized rubredoxin: symbol C00435_c; in cytosol
- N-Carbamoylputrescine: symbol C00436_c; in cytosol
- N-Acetylornithine: symbol C00437_c; in cytosol
- N-Carbamoyl-L-aspartate [cytosol]: symbol C00438_c
- N-Carbamoyl-L-aspartate [apicoplast]: symbol C00438_a
- 5-Methyltetrahydrofolate: symbol C00440_c; in cytosol
- 5,10-Methenyltetrahydrofolate [cytosol]: symbol C00445_c
- 5,10-Methenyltetrahydrofolate [mitochondrion]: symbol C00445_m
- D-Sedoheptulose 1,7-bisphosphate: symbol C00447_c; in cytosol
- trans,trans-Farnesyl diphosphate [cytosol]: symbol C00448_c
- trans,trans-Farnesyl diphosphate [mitochondrion]: symbol C00448_m
- Nicotinamide D-ribonucleotide: symbol C00455_c; in cytosol
- dCTP [cytosol]: symbol C00458_c
- dCTP [mitochondrion]: symbol C00458_m
- dCTP [nucleus]: symbol C00458_n
- dCTP [apicoplast]: symbol C00458_a
- dTTP [cytosol]: symbol C00459_c
- dTTP [mitochondrion]: symbol C00459_m
- dTTP [nucleus]: symbol C00459_n
- dTTP [apicoplast]: symbol C00459_a
- dUTP [cytosol]: symbol C00460_c
- dUTP [mitochondrion]: symbol C00460_m
- Chitin: symbol C00461_a; in apicoplast
- Cytidine [cytosol]: symbol C00475_c
- Cytidine [cytosol_host]: symbol C00475_out; fixed
- Shikimate: symbol C00493_c; in cytosol
- Ubiquitin [cytosol]: symbol C00496_c
- Ubiquitin [apicoplast]: symbol C00496_a
- Allantoate: symbol C00499_c; in cytosol
- Biliverdin: symbol C00500_c; in cytosol
- Folate [cytosol_host]: symbol C00504_out; fixed
- Folate [cytosol]: symbol C00504_c
- Folate [mitochondrion]: symbol C00504_m
- L-Cysteate: symbol C00506_c; in cytosol
- Oleoyl-CoA [cytosol]: symbol C00510_c
- Oleoyl-CoA [endoplasmic_reticulum]: symbol C00510_er
- Oleoyl-CoA [apicoplast]: symbol C00510_a
- S-Benzoate coenzyme A: symbol C00512_a; in apicoplast
- Cytochrome c [cytosol]: symbol C00524_c
- Cytochrome c [mitochondrion]: symbol C00524_m
- Cytochrome c [apicoplast]: symbol C00524_a
- Deoxyuridine [cytosol]: symbol C00526_c
- Deoxyuridine [cytosol_host]: symbol C00526_out; fixed
- Glutaryl-CoA [mitochondrion]: symbol C00527_m
- Glutaryl-CoA [apicoplast]: symbol C00527_a
- Nitric oxide: symbol C00533_m; in mitochondrion
- Pyridoxamine: symbol C00534_c; in cytosol
- Triphosphate: symbol C00536_c; in cytosol
- Methylglyoxal [cytosol]: symbol C00546_c
- Methylglyoxal [apicoplast]: symbol C00546_a
- Sphingomyelin: symbol C00550_c; in cytosol
- Deoxyadenosine: symbol C00559_c; in cytosol
- 4-Aminobenzoate [cytosol_host]: symbol C00568_out; fixed
- 4-Aminobenzoate [cytosol]: symbol C00568_c
- CDP-ethanolamine: symbol C00570_c; in cytosol
- 3',5'-Cyclic AMP [cytosol]: symbol C00575_c
- 3',5'-Cyclic AMP [mitochondrion]: symbol C00575_m
- 3',5'-Cyclic AMP [nucleus]: symbol C00575_n
- 3',5'-Cyclic AMP [apicoplast]: symbol C00575_a
- D-Glyceraldehyde: symbol C00577_c; in cytosol
- Dihydrolipoamide [cytosol]: symbol C00579_c
- Dihydrolipoamide [mitochondrion]: symbol C00579_m
- Dimethyl sulfide: symbol C00580_c; in cytosol
- Phenylacetyl-CoA: symbol C00582_a; in apicoplast
- Choline phosphate: symbol C00588_c; in cytosol
- Coniferyl alcohol [mitochondrion]: symbol C00590_m
- Coniferyl alcohol [apicoplast]: symbol C00590_a
- (-)-Ureidoglycolate: symbol C00603_c; in cytosol
- 3-Sulfino-L-alanine: symbol C00606_c; in cytosol
- Protein histidine: symbol C00615_c; in cytosol
- alpha-D-Ribose 1-phosphate: symbol C00620_c; in cytosol
- Dolichyl diphosphate [cytosol]: symbol C00621_c
- Dolichyl diphosphate [endoplasmic_reticulum]: symbol C00621_er
- Dolichyl diphosphate [apicoplast]: symbol C00621_a
- N-Acetyl-L-glutamate: symbol C00624_c; in cytosol
- Pyridoxine phosphate [cytosol]: symbol C00627_c
- Pyridoxine phosphate [cytosol_host]: symbol C00627_out; fixed
- 2-Methylpropanoyl-CoA: symbol C00630_m; in mitochondrion
- 2-Phospho-D-glycerate: symbol C00631_c; in cytosol
- D-Mannose 1-phosphate: symbol C00636_c; in cytosol
- 1,2-Diacyl-sn-glycerol [cytosol_host]: symbol C00641_out; fixed
- 1,2-Diacyl-sn-glycerol [cytosol]: symbol C00641_c
- 1,2-Diacyl-sn-glycerol [apicoplast]: symbol C00641_a
- N-Acetyl-D-mannosamine: symbol C00645_c; in cytosol
- Pyridoxamine phosphate: symbol C00647_c; in cytosol
- Xanthosine 5'-phosphate [cytosol]: symbol C00655_c
- Xanthosine 5'-phosphate [apicoplast]: symbol C00655_a
- D-Glucose 1,6-bisphosphate: symbol C00660_c; in cytosol
- gamma-L-Glutamyl-L-cysteine: symbol C00669_c; in cytosol
- sn-glycero-3-Phosphocholine [cytosol]: symbol C00670_c
- sn-glycero-3-Phosphocholine [mitochondrion]: symbol C00670_m
- sn-glycero-3-Phosphocholine [apicoplast]: symbol C00670_a
- (S)-3-Methyl-2-oxopentanoic acid [mitochondrion]: symbol C00671_m
- (S)-3-Methyl-2-oxopentanoic acid [apicoplast]: symbol C00671_a
- 2-Deoxy-D-ribose 1-phosphate: symbol C00672_c; in cytosol
- 2-Deoxy-D-ribose 5-phosphate: symbol C00673_c; in cytosol
- Lipid-linked oligosaccharide: symbol C00678_c; in cytosol
- 1-Acyl-sn-glycerol 3-phosphate [cytosol]: symbol C00681_c
- 1-Acyl-sn-glycerol 3-phosphate [mitochondrion]: symbol C00681_m
- 1-Acyl-sn-glycerol 3-phosphate [apicoplast]: symbol C00681_a
- Cl- [cytosol]: symbol C00698_c
- Cl- [cytosol_host]: symbol C00698_out; fixed
- XTP: symbol C00700_c; in cytosol
- O2.- [cytosol]: symbol C00704_c
- O2.- [mitochondrion]: symbol C00704_m
- O2.- [food_vacuole]: symbol C00704_v
- O2.- [apicoplast]: symbol C00704_a
- dCDP [cytosol]: symbol C00705_c
- dCDP [mitochondrion]: symbol C00705_m
- dCDP [apicoplast]: symbol C00705_a
- (9Z)-Octadecenoic acid [cytosol_host]: symbol C00712_out; fixed
- (9Z)-Octadecenoic acid [cytosol]: symbol C00712_c
- (9Z)-Octadecenoic acid [apicoplast]: symbol C00712_a
- Lipoate [cytosol_host]: symbol C00725_out; fixed
- Lipoate [cytosol]: symbol C00725_c
- Lipoate [mitochondrion]: symbol C00725_m
- Lipoate [apicoplast]: symbol C00725_a
- Tropine: symbol C00729_a; in apicoplast
- Spermine: symbol C00750_c; in cytosol
- tRNA(Tyr) [cytosol]: symbol C00787_c
- tRNA(Tyr) [mitochondrion]: symbol C00787_m
- tRNA(Tyr) [nucleus]: symbol C00787_n
- tRNA(Tyr) [apicoplast]: symbol C00787_a
- Pantetheine: symbol C00831_c; in cytosol
- Sphinganine: symbol C00836_c; in cytosol
- 4-Pyridoxate: symbol C00847_a; in apicoplast
- Deamino-NAD+: symbol C00857_c; in cytosol
- Pantothenate [cytosol_host]: symbol C00864_out; fixed
- Pantothenate [cytosol]: symbol C00864_c
- 4-Nitrophenol [cytosol]: symbol C00870_c
- 4-Nitrophenol [apicoplast]: symbol C00870_a
- Crotonoyl-CoA: symbol C00877_c; in cytosol
- Deoxycytidine: symbol C00881_c; in cytosol
- Dephospho-CoA [cytosol]: symbol C00882_c
- Dephospho-CoA [apicoplast]: symbol C00882_a
- L-Alanyl-tRNA [cytosol]: symbol C00886_c
- L-Alanyl-tRNA [mitochondrion]: symbol C00886_m
- L-Alanyl-tRNA [apicoplast]: symbol C00886_a
- Propenoyl-CoA: symbol C00894_c; in cytosol
- Dihydropteroate: symbol C00921_c; in cytosol
- Porphobilinogen [cytosol]: symbol C00931_c
- Porphobilinogen [mitochondrion]: symbol C00931_m
- Porphobilinogen [apicoplast]: symbol C00931_a
- 3',5'-Cyclic GMP: symbol C00942_c; in cytosol
- 3-Dehydroquinate: symbol C00944_c; in cytosol
- Mercaptopyruvate: symbol C00957_c; in cytosol
- 1,3-Diaminopropane: symbol C00986_c; in cytosol
- 4-Hydroxybutanoic acid: symbol C00989_c; in cytosol
- Aquacob(III)alamin [mitochondrion]: symbol C00992_m
- Aquacob(III)alamin [apicoplast]: symbol C00992_a
- Ferricytochrome b1: symbol C00995_c; in cytosol
- Ferricytochrome b5 [mitochondrion]: symbol C00996_m
- Ferricytochrome b5 [endoplasmic_reticulum]: symbol C00996_er
- Ferricytochrome b5 [apicoplast]: symbol C00996_a
- Ferrocytochrome b1: symbol C00998_c; in cytosol
- Ferrocytochrome b5 [mitochondrion]: symbol C00999_m
- Ferrocytochrome b5 [endoplasmic_reticulum]: symbol C00999_er
- Ferrocytochrome b5 [apicoplast]: symbol C00999_a
- Trimethylsulfonium: symbol C01008_c; in cytosol
- 3-Hydroxypropanoate: symbol C01013_c; in cytosol
- Hydroxymethylbilane [mitochondrion]: symbol C01024_m
- Hydroxymethylbilane [apicoplast]: symbol C01024_a
- Lipid hydroperoxide [mitochondrion]: symbol C01025_m
- Lipid hydroperoxide [apicoplast]: symbol C01025_a
- N,N-Dimethylglycine [cytosol]: symbol C01026_c
- N,N-Dimethylglycine [mitochondrion]: symbol C01026_m
- Monodehydroascorbate: symbol C01041_m; in mitochondrion
- Uroporphyrinogen III: symbol C01051_a; in apicoplast
- Protoporphyrinogen IX [cytosol]: symbol C01079_c
- Protoporphyrinogen IX [mitochondrion]: symbol C01079_m
- Protoporphyrinogen IX [apicoplast]: symbol C01079_a
- Thiamin monophosphate: symbol C01081_c; in cytosol
- D-Fructose 1-phosphate: symbol C01094_c; in cytosol
- Sorbitol 6-phosphate: symbol C01096_a; in apicoplast
- D-Tagatose 6-phosphate: symbol C01097_c; in cytosol
- Orotidine 5'-phosphate: symbol C01103_c; in cytosol
- L-Galactono-1,4-lactone: symbol C01115_c; in cytosol
- Pantetheine 4'-phosphate: symbol C01134_c; in cytosol
- S-Adenosylmethioninamine: symbol C01137_c; in cytosol
- (S)-3-Hydroxybutanoyl-CoA: symbol C01144_a; in apicoplast
- 4-Trimethylammoniobutanal: symbol C01149_c; in cytosol
- N(pi)-Methyl-L-histidine [mitochondrion]: symbol C01152_m
- N(pi)-Methyl-L-histidine [apicoplast]: symbol C01152_a
- trans-4-Hydroxy-L-proline: symbol C01157_c; in cytosol
- L-Glutamate 5-semialdehyde: symbol C01165_c; in cytosol
- Pseudouridine 5'-phosphate [cytosol]: symbol C01168_c
- Pseudouridine 5'-phosphate [mitochondrion]: symbol C01168_m
- Pseudouridine 5'-phosphate [apicoplast]: symbol C01168_a
- Inositol 1-phosphate: symbol C01177_c; in cytosol
- 3-(4-Hydroxyphenyl)pyruvate: symbol C01179_c; in cytosol
- Nicotinate D-ribonucleotide: symbol C01185_c; in cytosol
- 3-Hydroxy-2-methylpropanoate: symbol C01188_c; in cytosol
- Glucosylceramide: symbol C01190_c; in cytosol
- 1-Phosphatidyl-D-myo-inositol [cytosol]: symbol C01194_c
- 1-Phosphatidyl-D-myo-inositol [cytosol_host]: symbol C01194_out; fixed
- Oleoyl-[acyl-carrier protein] [cytosol]: symbol C01203_c
- Oleoyl-[acyl-carrier protein] [endoplasmic_reticulum]: symbol C01203_er
- Oleoyl-[acyl-carrier protein] [apicoplast]: symbol C01203_a
- Malonyl-[acyl-carrier protein] [cytosol]: symbol C01209_c
- Malonyl-[acyl-carrier protein] [apicoplast]: symbol C01209_a
- N-Methylethanolamine phosphate: symbol C01210_c; in cytosol
- 1D-myo-Inositol 1,4-bisphosphate: symbol C01220_c; in cytosol
- GDP-4-dehydro-6-deoxy-D-mannose: symbol C01222_c; in cytosol
- Guanosine 3',5'-bis(diphosphate): symbol C01228_c; in cytosol
- all-trans-Hexaprenyl diphosphate: symbol C01230_m; in mitochondrion
- sn-glycero-3-Phosphoethanolamine [cytosol]: symbol C01233_c
- sn-glycero-3-Phosphoethanolamine [apicoplast]: symbol C01233_a
- D-Glucono-1,5-lactone 6-phosphate: symbol C01236_c; in cytosol
- S-Aminomethyldihydrolipoylprotein [cytosol]: symbol C01242_c
- S-Aminomethyldihydrolipoylprotein [mitochondrion]: symbol C01242_m
- D-myo-Inositol 1,4,5-trisphosphate: symbol C01245_c; in cytosol
- Dolichyl beta-D-glucosyl phosphate [cytosol]: symbol C01246_c
- Dolichyl beta-D-glucosyl phosphate [endoplasmic_reticulum]: symbol C01246_er
- N-Acetyl-L-glutamate 5-semialdehyde: symbol C01250_c; in cytosol
- 3-Hydroxy-N6,N6,N6-trimethyl-L-lysine: symbol C01259_c; in cytosol
- P1,P4-Bis(5'-adenosyl) tetraphosphate: symbol C01260_c; in cytosol
- P1,P4-Bis(5'-guanosyl) tetraphosphate: symbol C01261_c; in cytosol
- 5-O-(1-Carboxyvinyl)-3-phosphoshikimate: symbol C01269_c; in cytosol
- 1-Phosphatidyl-1D-myo-inositol 4-phosphate: symbol C01277_c; in cytosol
- 4-Amino-5-hydroxymethyl-2-methylpyrimidine [cytosol_host]: symbol C01279_out; fixed
- 4-Amino-5-hydroxymethyl-2-methylpyrimidine [cytosol]: symbol C01279_c
- N-Acetyl-D-glucosaminylphosphatidylinositol: symbol C01288_c; in cytosol
- 2-Amino-4-hydroxy-6-hydroxymethyl-7,8-dihydropteridine: symbol C01300_c; in cytosol
- HO- [cytosol]: symbol C01328_c
- HO- [mitochondrion]: symbol C01328_m
- Sodium [cytosol_host]: symbol C01330_out; fixed
- Sodium [cytosol]: symbol C01330_c
- Sodium [apicoplast]: symbol C01330_a
- XDP [cytosol]: symbol C01337_c
- XDP [apicoplast]: symbol C01337_a
- dIDP [cytosol]: symbol C01344_c
- dIDP [mitochondrion]: symbol C01344_m
- dITP [cytosol]: symbol C01345_c
- dITP [mitochondrion]: symbol C01345_m
- dUDP [cytosol]: symbol C01346_c
- dUDP [mitochondrion]: symbol C01346_m
- dUDP [apicoplast]: symbol C01346_a
- FADH2 [cytosol]: symbol C01352_c
- FADH2 [mitochondrion]: symbol C01352_m
- Lipid [mitochondrion]: symbol C01356_m
- Lipid [apicoplast]: symbol C01356_a
- Maleic acid: symbol C01384_c; in cytosol
- Butanal: symbol C01412_a; in apicoplast
- Cys-Gly [cytosol]: symbol C01419_c
- Cys-Gly [mitochondrion]: symbol C01419_m
- Cys-Gly [apicoplast]: symbol C01419_a
- Selenide: symbol C01528_c; in cytosol
- Octadecanoic acid [cytosol_host]: symbol C01530_out; fixed
- Octadecanoic acid [cytosol]: symbol C01530_c
- Octadecanoic acid [apicoplast]: symbol C01530_a
- Linoleate [cytosol_host]: symbol C01595_out; fixed
- Linoleate [cytosol]: symbol C01595_c
- Linoleate [apicoplast]: symbol C01595_a
- Maleamate: symbol C01596_c; in cytosol
- tRNA(Ala) [cytosol]: symbol C01635_c
- tRNA(Ala) [mitochondrion]: symbol C01635_m
- tRNA(Ala) [nucleus]: symbol C01635_n
- tRNA(Ala) [apicoplast]: symbol C01635_a
- tRNA(Arg) [cytosol]: symbol C01636_c
- tRNA(Arg) [mitochondrion]: symbol C01636_m
- tRNA(Arg) [nucleus]: symbol C01636_n
- tRNA(Arg) [apicoplast]: symbol C01636_a
- tRNA(Asn) [cytosol]: symbol C01637_c
- tRNA(Asn) [mitochondrion]: symbol C01637_m
- tRNA(Asn) [nucleus]: symbol C01637_n
- tRNA(Asn) [apicoplast]: symbol C01637_a
- tRNA(Asp) [cytosol]: symbol C01638_c
- tRNA(Asp) [mitochondrion]: symbol C01638_m
- tRNA(Asp) [nucleus]: symbol C01638_n
- tRNA(Asp) [apicoplast]: symbol C01638_a
- tRNA(Cys) [cytosol]: symbol C01639_c
- tRNA(Cys) [mitochondrion]: symbol C01639_m
- tRNA(Cys) [nucleus]: symbol C01639_n
- tRNA(Cys) [apicoplast]: symbol C01639_a
- tRNA(Gln) [cytosol]: symbol C01640_c
- tRNA(Gln) [mitochondrion]: symbol C01640_m
- tRNA(Gln) [nucleus]: symbol C01640_n
- tRNA(Gln) [apicoplast]: symbol C01640_a
- tRNA(Glu) [cytosol]: symbol C01641_c
- tRNA(Glu) [mitochondrion]: symbol C01641_m
- tRNA(Glu) [nucleus]: symbol C01641_n
- tRNA(Glu) [apicoplast]: symbol C01641_a
- tRNA(Gly) [cytosol]: symbol C01642_c
- tRNA(Gly) [mitochondrion]: symbol C01642_m
- tRNA(Gly) [nucleus]: symbol C01642_n
- tRNA(Gly) [apicoplast]: symbol C01642_a
- tRNA(His) [cytosol]: symbol C01643_c
- tRNA(His) [mitochondrion]: symbol C01643_m
- tRNA(His) [nucleus]: symbol C01643_n
- tRNA(His) [apicoplast]: symbol C01643_a
- tRNA(Ile) [cytosol]: symbol C01644_c
- tRNA(Ile) [mitochondrion]: symbol C01644_m
- tRNA(Ile) [nucleus]: symbol C01644_n
- tRNA(Ile) [apicoplast]: symbol C01644_a
- tRNA(Leu) [cytosol]: symbol C01645_c
- tRNA(Leu) [mitochondrion]: symbol C01645_m
- tRNA(Leu) [nucleus]: symbol C01645_n
- tRNA(Leu) [apicoplast]: symbol C01645_a
- tRNA(Lys) [cytosol]: symbol C01646_c
- tRNA(Lys) [mitochondrion]: symbol C01646_m
- tRNA(Lys) [nucleus]: symbol C01646_n
- tRNA(Lys) [apicoplast]: symbol C01646_a
- tRNA(Met) [cytosol]: symbol C01647_c
- tRNA(Met) [mitochondrion]: symbol C01647_m
- tRNA(Met) [nucleus]: symbol C01647_n
- tRNA(Met) [apicoplast]: symbol C01647_a
- tRNA(Phe) [cytosol]: symbol C01648_c
- tRNA(Phe) [mitochondrion]: symbol C01648_m
- tRNA(Phe) [nucleus]: symbol C01648_n
- tRNA(Phe) [apicoplast]: symbol C01648_a
- tRNA(Pro) [cytosol]: symbol C01649_c
- tRNA(Pro) [mitochondrion]: symbol C01649_m
- tRNA(Pro) [nucleus]: symbol C01649_n
- tRNA(Pro) [apicoplast]: symbol C01649_a
- tRNA(Ser) [cytosol]: symbol C01650_c
- tRNA(Ser) [mitochondrion]: symbol C01650_m
- tRNA(Ser) [nucleus]: symbol C01650_n
- tRNA(Ser) [apicoplast]: symbol C01650_a
- tRNA(Thr) [cytosol]: symbol C01651_c
- tRNA(Thr) [mitochondrion]: symbol C01651_m
- tRNA(Thr) [nucleus]: symbol C01651_n
- tRNA(Thr) [apicoplast]: symbol C01651_a
- tRNA(Trp) [cytosol]: symbol C01652_c
- tRNA(Trp) [mitochondrion]: symbol C01652_m
- tRNA(Trp) [nucleus]: symbol C01652_n
- tRNA(Trp) [apicoplast]: symbol C01652_a
- tRNA(Val) [cytosol]: symbol C01653_c
- tRNA(Val) [mitochondrion]: symbol C01653_m
- tRNA(Val) [nucleus]: symbol C01653_n
- tRNA(Val) [apicoplast]: symbol C01653_a
- Cadaverine: symbol C01672_c; in cytosol
- Cysteamine: symbol C01678_c; in cytosol
- Thiocyanate: symbol C01755_m; in mitochondrion
- Choloyl-CoA: symbol C01794_c; in cytosol
- L-Galactose: symbol C01825_c; in cytosol
- Lauroyl-CoA: symbol C01832_c; in cytosol
- 1-Acylglycerol: symbol C01885_c; in cytosol
- L-Lysyl-tRNA [cytosol]: symbol C01931_c
- L-Lysyl-tRNA [mitochondrion]: symbol C01931_m
- L-Lysyl-tRNA [apicoplast]: symbol C01931_a
- Octanoyl-CoA [cytosol]: symbol C01944_c
- Octanoyl-CoA [apicoplast]: symbol C01944_a
- Steryl ester: symbol C01958_a; in apicoplast
- Ubiquinone-9: symbol C01967_m; in mitochondrion
- Acetylhistone: symbol C01997_c; in cytosol
- Glycylpeptide: symbol C02038_c; in cytosol
- L-Leucyl-tRNA [cytosol]: symbol C02047_c
- L-Leucyl-tRNA [mitochondrion]: symbol C02047_m
- L-Leucyl-tRNA [apicoplast]: symbol C02047_a
- Linoleoyl-CoA [cytosol]: symbol C02050_c
- Linoleoyl-CoA [apicoplast]: symbol C02050_a
- Pseudotropine: symbol C02066_a; in apicoplast
- Dihydrolipoate [cytosol]: symbol C02147_c
- Dihydrolipoate [mitochondrion]: symbol C02147_m
- Dihydrolipoate [apicoplast]: symbol C02147_a
- L-Arginyl-tRNA(Arg) [cytosol]: symbol C02163_c
- L-Arginyl-tRNA(Arg) [mitochondrion]: symbol C02163_m
- L-Arginyl-tRNA(Arg) [apicoplast]: symbol C02163_a
- Protein lysine [cytosol]: symbol C02188_c; fixed
- Protein lysine [nucleus]: symbol C02188_n; fixed
- Protein lysine [apicoplast]: symbol C02188_a; fixed
- Protoporphyrin: symbol C02191_m; in mitochondrion
- 3-Oxoadipyl-CoA: symbol C02232_c; in cytosol
- Apocytochrome c: symbol C02248_m; in mitochondrion
- GDP-L-galactose: symbol C02280_c; in cytosol
- Glutaminyl-tRNA [cytosol]: symbol C02282_c
- Glutaminyl-tRNA [mitochondrion]: symbol C02282_m
- Glutaminyl-tRNA [apicoplast]: symbol C02282_a
- L-Cystathionine: symbol C02291_c; in cytosol
- R-S-Glutathione [cytosol_host]: symbol C02320_out; fixed
- R-S-Glutathione [cytosol]: symbol C02320_c
- R-S-Glutathione [apicoplast]: symbol C02320_a
- Sinapyl alcohol [mitochondrion]: symbol C02325_m
- Sinapyl alcohol [apicoplast]: symbol C02325_a
- 6-Mercaptopurin: symbol C02380_c; in cytosol
- Glycyl-tRNA(Gly) [cytosol]: symbol C02412_c
- Glycyl-tRNA(Gly) [mitochondrion]: symbol C02412_m
- Glycyl-tRNA(Gly) [apicoplast]: symbol C02412_a
- Histone-L-lysine [cytosol]: symbol C02415_c
- Histone-L-lysine [nucleus]: symbol C02415_n
- L-Methionyl-tRNA [cytosol]: symbol C02430_c
- L-Methionyl-tRNA [mitochondrion]: symbol C02430_m
- L-Methionyl-tRNA [apicoplast]: symbol C02430_a
- N-Methyltyramine [mitochondrion]: symbol C02442_m
- N-Methyltyramine [apicoplast]: symbol C02442_a
- Xanthurenic acid [mitochondrion]: symbol C02470_m
- Xanthurenic acid [apicoplast]: symbol C02470_a
- 2-Phenylacetamide [mitochondrion]: symbol C02505_m
- 2-Phenylacetamide [apicoplast]: symbol C02505_a
- Cholesterol ester: symbol C02530_a; in apicoplast
- L-Seryl-tRNA(Ser) [cytosol]: symbol C02553_c
- L-Seryl-tRNA(Ser) [mitochondrion]: symbol C02553_m
- L-Seryl-tRNA(Ser) [apicoplast]: symbol C02553_a
- L-Valyl-tRNA(Val) [cytosol]: symbol C02554_c
- L-Valyl-tRNA(Val) [mitochondrion]: symbol C02554_m
- L-Valyl-tRNA(Val) [apicoplast]: symbol C02554_a
- Tetradecanoyl-CoA: symbol C02593_c; in cytosol
- 3-Dehydroshikimate: symbol C02637_c; in cytosol
- 4-Coumaryl alcohol [mitochondrion]: symbol C02646_m
- 4-Coumaryl alcohol [apicoplast]: symbol C02646_a
- Dodecanoic acid [cytosol]: symbol C02679_c
- Dodecanoic acid [cytosol_host]: symbol C02679_out; fixed
- Dodecanoic acid [apicoplast]: symbol C02679_a
- L-Prolyl-tRNA(Pro) [cytosol]: symbol C02702_c
- L-Prolyl-tRNA(Pro) [mitochondrion]: symbol C02702_m
- L-Prolyl-tRNA(Pro) [apicoplast]: symbol C02702_a
- Phosphatidylserine [cytosol_host]: symbol C02737_out; fixed
- Phosphatidylserine [cytosol]: symbol C02737_c
- Phosphatidylserine [mitochondrion]: symbol C02737_m
- Phosphatidylserine [apicoplast]: symbol C02737_a
- Protein L-cysteine [cytosol]: symbol C02743_c; fixed
- Protein L-cysteine [mitochondrion]: symbol C02743_m; fixed
- Protein L-cysteine [endoplasmic_reticulum]: symbol C02743_er; fixed
- Protein L-cysteine [apicoplast]: symbol C02743_a; fixed
- Reduced flavodoxin [cytosol]: symbol C02745_c
- Reduced flavodoxin [mitochondrion]: symbol C02745_m
- Reduced flavodoxin [apicoplast]: symbol C02745_a
- L-Tyrosyl-tRNA(Tyr) [cytosol]: symbol C02839_c
- L-Tyrosyl-tRNA(Tyr) [mitochondrion]: symbol C02839_m
- L-Tyrosyl-tRNA(Tyr) [apicoplast]: symbol C02839_a
- Oxidized flavodoxin [cytosol]: symbol C02869_c
- Oxidized flavodoxin [mitochondrion]: symbol C02869_m
- Oxidized flavodoxin [apicoplast]: symbol C02869_a
- Sorbose 1-phosphate: symbol C02888_a; in apicoplast
- 3-Dehydrosphinganine [cytosol]: symbol C02934_c
- 3-Dehydrosphinganine [apicoplast]: symbol C02934_a
- 3-Methylbutanoyl-CoA [cytosol]: symbol C02939_c
- 3-Methylbutanoyl-CoA [mitochondrion]: symbol C02939_m
- Dihydrolipoylprotein [cytosol]: symbol C02972_c
- Dihydrolipoylprotein [mitochondrion]: symbol C02972_m
- L-Aspartyl-tRNA(Asp) [cytosol]: symbol C02984_c
- L-Aspartyl-tRNA(Asp) [mitochondrion]: symbol C02984_m
- L-Aspartyl-tRNA(Asp) [apicoplast]: symbol C02984_a
- L-Glutamyl-tRNA(Glu) [cytosol]: symbol C02987_c
- L-Glutamyl-tRNA(Glu) [mitochondrion]: symbol C02987_m
- L-Glutamyl-tRNA(Glu) [apicoplast]: symbol C02987_a
- L-Histidyl-tRNA(His) [cytosol]: symbol C02988_c
- L-Histidyl-tRNA(His) [mitochondrion]: symbol C02988_m
- L-Histidyl-tRNA(His) [apicoplast]: symbol C02988_a
- L-Threonyl-tRNA(Thr) [cytosol]: symbol C02992_c
- L-Threonyl-tRNA(Thr) [mitochondrion]: symbol C02992_m
- L-Threonyl-tRNA(Thr) [apicoplast]: symbol C02992_a
- Protein asparagine [cytosol]: symbol C03021_c; fixed
- Protein asparagine [endoplasmic_reticulum]: symbol C03021_er; fixed
- Protein asparagine [apicoplast]: symbol C03021_a; fixed
- Reduced flavoprotein: symbol C03024_c; in cytosol
- 3-Methylcrotonyl-CoA: symbol C03069_c; in cytosol
- 5-Phosphoribosylamine: symbol C03090_a; in apicoplast
- Cyclobutadipyrimidine: symbol C03103_c; in cytosol
- L-Cysteinyl-tRNA(Cys) [cytosol]: symbol C03125_c
- L-Cysteinyl-tRNA(Cys) [mitochondrion]: symbol C03125_m
- L-Cysteinyl-tRNA(Cys) [apicoplast]: symbol C03125_a
- L-Isoleucyl-tRNA(Ile) [cytosol]: symbol C03127_c
- L-Isoleucyl-tRNA(Ile) [mitochondrion]: symbol C03127_m
- L-Isoleucyl-tRNA(Ile) [apicoplast]: symbol C03127_a
- N-Formyl-L-methionine: symbol C03145_a; in apicoplast
- N-Ribosylnicotinamide: symbol C03150_c; in cytosol
- Oxidized flavoprotein: symbol C03161_c; in cytosol
- Phosphonoacetaldehyde [mitochondrion]: symbol C03167_m
- Phosphonoacetaldehyde [apicoplast]: symbol C03167_a
- Shikimate 3-phosphate: symbol C03175_c; in cytosol
- 1-Alkyl-2-acylglycerol: symbol C03201_c; in cytosol
- 3-Demethylubiquinone-9: symbol C03226_m; in mitochondrion
- Coproporphyrinogen III [cytosol]: symbol C03263_c
- Coproporphyrinogen III [mitochondrion]: symbol C03263_m
- Coproporphyrinogen III [apicoplast]: symbol C03263_a
- 2-Methylacetoacetyl-CoA: symbol C03344_c; in cytosol
- 4-Nitrophenyl phosphate [cytosol]: symbol C03360_c
- 4-Nitrophenyl phosphate [apicoplast]: symbol C03360_a
- Aminoimidazole ribotide: symbol C03373_c; in cytosol
- D-Galactose 1-phosphate: symbol C03384_c; in cytosol
- L-Asparaginyl-tRNA(Asn) [cytosol]: symbol C03402_c
- L-Asparaginyl-tRNA(Asn) [mitochondrion]: symbol C03402_m
- L-Asparaginyl-tRNA(Asn) [apicoplast]: symbol C03402_a
- N2-Succinyl-L-ornithine: symbol C03415_c; in cytosol
- (R)-S-Lactoylglutathione [cytosol]: symbol C03451_c
- (R)-S-Lactoylglutathione [mitochondrion]: symbol C03451_m
- (R)-S-Lactoylglutathione [apicoplast]: symbol C03451_a
- 1-Alkenyl-2-acylglycerol: symbol C03454_c; in cytosol
- 5-Formyltetrahydrofolate [cytosol]: symbol C03479_c
- 5-Formyltetrahydrofolate [mitochondrion]: symbol C03479_m
- D-4'-Phosphopantothenate: symbol C03492_c; in cytosol
- L-2-Amino-3-oxobutanoic acid: symbol C03508_m; in mitochondrion
- L-Phenylalanyl-tRNA(Phe) [cytosol]: symbol C03511_c
- L-Phenylalanyl-tRNA(Phe) [mitochondrion]: symbol C03511_m
- L-Phenylalanyl-tRNA(Phe) [apicoplast]: symbol C03511_a
- L-Tryptophanyl-tRNA(Trp) [cytosol]: symbol C03512_c
- L-Tryptophanyl-tRNA(Trp) [mitochondrion]: symbol C03512_m
- L-Tryptophanyl-tRNA(Trp) [apicoplast]: symbol C03512_a
- N-Acetyl-D-glucosaminide: symbol C03518_a; in apicoplast
- Tetrahydrofolyl-[Glu](n): symbol C03541_c
- myo-Inositol 4-phosphate: symbol C03546_c; in cytosol
- (2-Aminoethyl)phosphonate: symbol C03557_c; in cytosol
- (R)-3-Hydroxybutanoyl-CoA [cytosol]: symbol C03561_c
- (R)-3-Hydroxybutanoyl-CoA [mitochondrion]: symbol C03561_m
- Protein N-ubiquityllysine [cytosol]: symbol C03635_c
- Protein N-ubiquityllysine [apicoplast]: symbol C03635_a
- 6-Pyruvoyltetrahydropterin: symbol C03684_c; in cytosol
- Apo-[acyl-carrier-protein]: symbol C03688_a
- Histone N6-methyl-L-lysine: symbol C03702_n; in nucleus
- D-Tagatose 1,6-bisphosphate: symbol C03785_c; in cytosol
- N6-(1,2-Dicarboxyethyl)-AMP: symbol C03794_c; in cytosol
- Dolichyl phosphate D-mannose [cytosol]: symbol C03862_c
- Dolichyl phosphate D-mannose [endoplasmic_reticulum]: symbol C03862_er
- N-Tetradecanoylglycylpeptide: symbol C03881_c; in cytosol
- Nonaprenyl-4-hydroxybenzoate: symbol C03885_m; in mitochondrion
- Phosphatidylglycerophosphate: symbol C03892_c; in cytosol
- (S)-1-Pyrroline-5-carboxylate: symbol C03912_c; in cytosol
- Acetyl-[acyl-carrier protein] [cytosol]: symbol C03939_c
- Acetyl-[acyl-carrier protein] [apicoplast]: symbol C03939_a
- 2-Acyl-sn-glycerol 3-phosphate: symbol C03974_a; in apicoplast
- 1D-myo-Inositol 3-phosphate: symbol C04006_c; in cytosol
- 3-Hydroxy-2-methylpropanoyl-CoA: symbol C04047_c; in cytosol
- Stearoyl-[acyl-carrier protein] [cytosol]: symbol C04088_c
- Stearoyl-[acyl-carrier protein] [endoplasmic_reticulum]: symbol C04088_er
- Stearoyl-[acyl-carrier protein] [apicoplast]: symbol C04088_a
- all-trans-Nonaprenyl diphosphate: symbol C04145_m; in mitochondrion
- all-trans-Octaprenyl diphosphate: symbol C04146_m; in mitochondrion
- S-Methyl-5-thio-D-ribose 1-phosphate: symbol C04188_c; in cytosol
- Dolichyl diphosphooligosaccharide [cytosol]: symbol C04213_c
- Dolichyl diphosphooligosaccharide [endoplasmic_reticulum]: symbol C04213_er
- Dolichyl diphosphooligosaccharide [apicoplast]: symbol C04213_a
- all-trans-Heptaprenyl diphosphate: symbol C04216_m; in mitochondrion
- all-trans-Pentaprenyl diphosphate: symbol C04217_m; in mitochondrion
- 1-Acyl-sn-glycero-3-phosphocholine [cytosol]: symbol C04230_c
- 1-Acyl-sn-glycero-3-phosphocholine [apicoplast]: symbol C04230_a
- 2-Acyl-sn-glycero-3-phosphocholine [cytosol]: symbol C04233_c
- 2-Acyl-sn-glycero-3-phosphocholine [mitochondrion]: symbol C04233_m
- But-2-enoyl-[acyl-carrier protein] [cytosol]: symbol C04246_c